Relations of Homo sapiens RNF113A in Comparative Toxicogenomics Database, through Pathway Commons

RNF113A is affected by (S)-colchicine [PMID 24211769]; 2,2',4,4'-Tetrabromodiphenyl ether [PMID 19095052]; Delta(9)-tetrahydrocannabinol [PMID 29691375]; Lactic Acid [PMID 30851411]; Vitamin E [PMID 19244175]; adenine [PMID 24211769]; all-trans-retinoic acid [PMID 33167477]; benzo[a]pyrene [PMID 27901495]; caffeine [PMID 35688186]; cisplatin [PMID 24211769]; cyclosporin A [PMID 20106945, 27989131]; dicrotophos [PMID 28302478]; diuron [PMID 35967413]; ethyl methanesulfonate [PMID 24211769]; etoposide [PMID 24211769]; formaldehyde [PMID 23416264]; hydroxyurea [PMID 24211769]; lead(0) [PMID 19921347]; methyl methanesulfonate [PMID 24211769]; mitomycin C [PMID 24211769]; quercetin [PMID 35688186]; tunicamycin [PMID 22378314]; urethane [PMID 28818685]; valproic acid [PMID 25979313, 29154799].